MNXR205129: reaction in the MetaNetX namespace

Reaction: Phosphatidate-Ld-Ps-Pool (MNXM1563664) + H2O (WATER) = 1,2-Diacylglycerol-Ld-Ps-Pool (MNXM1563669) + 2 H(+) (MNXM1) + phosphate (MNXM9)
Mass and charge balanced.
Compounds:
- Phosphatidate-Ld-Ps-Pool (MNXM1563664; vmhM:HC02052), C5H7O8P*2, charge 0, SMILES [*]C(=O)OCC(COP(=O)(O)O)OC([*])=O
- H2O (WATER; mnx:WATER), H2O, charge 0, SMILES [H]O[H]
- 1,2-Diacylglycerol-Ld-Ps-Pool (MNXM1563669; vmhM:HC02058), C5H6O5*2, charge 0, SMILES [*]C(=O)OC[C@H](CO)OC([*])=O
- H(+) (MNXM1; mnx:PROTON), H, charge 1, SMILES [H+]
- phosphate (MNXM9; chebi:43474), HO4P, charge -2, SMILES [H]OP(=O)([O-])[O-]

The same reaction in each source database:
- VMH HMR_0599: Water + Phosphatidate-Ld-Ps-Pool => hydrogenphosphate + 1,2-Diacylglycerol-Ld-Ps-Pool
